Reaction catalysed:
- Endohydrolysis of (1->4)-beta-D-xylosyl links in some glucuronoarabinoxylans
Pathways recorded on its proteins:
- Glycan degradation; xylan degradation (2)

Swiss-Prot proteins (2 in 2 organisms):
- Bacillus subtilis: xynC (Q6YK37)
- Bacillus subtilis (strain 168): xynC (Q45070)

This is EC 3.2.1.136, glucuronoarabinoxylan endo-1,4-beta-xylanase.
Other names: feraxan endoxylanase
Class: Hydrolases (EC 3.-.-.-) > Glycosylases (EC 3.2.-.-) > Glycosidases, i.e. enzymes hydrolyzing O- and S-glycosyl compounds (EC 3.2.1.-)
Comments:
- High activity toward feruloylated arabinoxylans from cereal plant cell walls.
